EC 3.4.21.42: complement subcomponent C1s

Other names: C1s esterase
Class: Hydrolases (EC 3.-.-.-) > Acting on peptide bonds (peptidases) (EC 3.4.-.-) > Serine endopeptidases (EC 3.4.21.-)
Reaction catalysed:
- Cleavage of Arg-|-Ala bond in complement component C4 to form C4a and C4b, and Lys(or Arg)-|-Lys bond in complement component C2 to form C2a and C2b: the 'classical' pathway C3 convertase
Comments:
- Activated from proenzyme C1s in plasma by the activated complement subcomponent C1r.
- Belongs to peptidase family S1.

Swiss-Prot proteins (6 in 5 organisms):
- Bos taurus (Bovine): C1S (Q0VCX1)
- Homo sapiens (Human): C1S (P09871)
- Mus musculus (Mouse): C1s1 (Q8CG14), C1s2 (Q8CFG8)
- Rattus norvegicus (Rat): C1s (Q6P6T1)
- Sus scrofa (Pig): Q69DK8
